MNXR170877: reaction in the MetaNetX namespace

Reaction: N(6)-(1-hydroxy-2-oxoethyl)-L-lysyl-[protein] = L-lysyl-[protein] + glyoxal
Not balanced or not checked.
Compounds:
- N(6)-(1-hydroxy-2-oxoethyl)-L-lysyl-[protein] (MNXM1090979; rheaG:14845)
- L-lysyl-[protein] (MNXM1091310; rheaG:9752)
- glyoxal (MNXM11726; chebi:34779), C2H2O2, charge 0, SMILES O=CC=O

The same reaction in each source database:
- Rhea 57204: glyoxal + L-lysyl-[protein] = N(6)-(1-hydroxy-2-oxoethyl)-L-lysyl-[protein]
